Free Radical Scavengers
Bos taurus, Comparative Toxicogenomics Database, MeSH D016166

Effects on cell and tissue processes:
- Free Radical Scavengers results in decreased peptidyl-tyrosine modification, in Mammary Glands, Animal, Epithelial Cells, Cell Line (PMID 11277188)
- Free Radical Scavengers results in increased positive regulation of cell death, in Mammary Glands, Animal, Epithelial Cells, Cell Line (PMID 11277188)
